Organism: Homo sapiens
Source: CORUM
Cell line: Sf9 cells
Purification: coimmunoprecipitation
Reference: PMID 25733868

Subunits (3):
- GNAI1 (G protein subunit alpha i1): Guanine nucleotide-binding protein G(i) subunit alpha-1
- GNB3 (G protein subunit beta 3): Guanine nucleotide-binding protein G(I)/G(S)/G(T) subunit beta-3
- GNG12 (G protein subunit gamma 12): Guanine nucleotide-binding protein G(I)/G(S)/G(O) subunit gamma-12

Complex: Heterotrimeric G protein complex (GNAI1, GNB3, GNG12)
Synonyms: GNAI1-GNB3-GNG12 complex; G protein alpha-beta-gamma trimer; G-protein alphai1-beta3-gamma12 complex
Functions: heterotrimeric G-protein complex; signal transduction; regulation of G protein-coupled receptor signaling pathway
